Functional roles, each with the reactions it catalyses.

AA3-600 quinol oxidase subunit I
  rxn10046: 0.5 O2 [inside] + 4 H+ [inside] + mql7 [inside] <=> H2O [inside] + 4 H+ [outside] + Menaquinone 7 [inside]
AA3-600 quinol oxidase subunit II
  rxn10046: 0.5 O2 [inside] + 4 H+ [inside] + mql7 [inside] <=> H2O [inside] + 4 H+ [outside] + Menaquinone 7 [inside]
AA3-600 quinol oxidase subunit IIII
  rxn10046: 0.5 O2 [inside] + 4 H+ [inside] + mql7 [inside] <=> H2O [inside] + 4 H+ [outside] + Menaquinone 7 [inside]
AA3-600 quinol oxidase subunit IV
  rxn10046: 0.5 O2 [inside] + 4 H+ [inside] + mql7 [inside] <=> H2O [inside] + 4 H+ [outside] + Menaquinone 7 [inside]
Cytochrome O ubiquinol oxidase subunit I (EC 1.10.3.-)
  rxn10113: 0.5 O2 [inside] + 2.5 H+ [inside] + Ubiquinol-8 [inside] => H2O [inside] + 2.5 H+ [outside] + Ubiquinone-8 [inside]
  rxn10806: 0.5 O2 [inside] + 2 H+ [inside] + Menaquinol 8 [inside] => H2O [inside] + 2 H+ [outside] + Menaquinone 8 [inside]
Cytochrome O ubiquinol oxidase subunit II (EC 1.10.3.-)
  rxn10113: 0.5 O2 [inside] + 2.5 H+ [inside] + Ubiquinol-8 [inside] => H2O [inside] + 2.5 H+ [outside] + Ubiquinone-8 [inside]
  rxn10806: 0.5 O2 [inside] + 2 H+ [inside] + Menaquinol 8 [inside] => H2O [inside] + 2 H+ [outside] + Menaquinone 8 [inside]
Cytochrome O ubiquinol oxidase subunit III (EC 1.10.3.-)
  rxn10113: 0.5 O2 [inside] + 2.5 H+ [inside] + Ubiquinol-8 [inside] => H2O [inside] + 2.5 H+ [outside] + Ubiquinone-8 [inside]
  rxn10806: 0.5 O2 [inside] + 2 H+ [inside] + Menaquinol 8 [inside] => H2O [inside] + 2 H+ [outside] + Menaquinone 8 [inside]
Cytochrome O ubiquinol oxidase subunit IV (EC 1.10.3.-)
  rxn10113: 0.5 O2 [inside] + 2.5 H+ [inside] + Ubiquinol-8 [inside] => H2O [inside] + 2.5 H+ [outside] + Ubiquinone-8 [inside]
  rxn10806: 0.5 O2 [inside] + 2 H+ [inside] + Menaquinol 8 [inside] => H2O [inside] + 2 H+ [outside] + Menaquinone 8 [inside]
Cytochrome d ubiquinol oxidase subunit I (EC 1.10.3.-)
  rxn10113: 0.5 O2 [inside] + 2.5 H+ [inside] + Ubiquinol-8 [inside] => H2O [inside] + 2.5 H+ [outside] + Ubiquinone-8 [inside]
  rxn10118: 2 H+ [inside] + H2 [inside] + Ubiquinone-8 [inside] => 2 H+ [outside] + Ubiquinol-8 [inside]
  rxn10806: 0.5 O2 [inside] + 2 H+ [inside] + Menaquinol 8 [inside] => H2O [inside] + 2 H+ [outside] + Menaquinone 8 [inside]
Cytochrome d ubiquinol oxidase subunit II (EC 1.10.3.-)
  rxn10113: 0.5 O2 [inside] + 2.5 H+ [inside] + Ubiquinol-8 [inside] => H2O [inside] + 2.5 H+ [outside] + Ubiquinone-8 [inside]
  rxn10806: 0.5 O2 [inside] + 2 H+ [inside] + Menaquinol 8 [inside] => H2O [inside] + 2 H+ [outside] + Menaquinone 8 [inside]
Transport ATP-binding protein CydC
  rxn10113: 0.5 O2 [inside] + 2.5 H+ [inside] + Ubiquinol-8 [inside] => H2O [inside] + 2.5 H+ [outside] + Ubiquinone-8 [inside]
Transport ATP-binding protein CydD
  rxn10113: 0.5 O2 [inside] + 2.5 H+ [inside] + Ubiquinol-8 [inside] => H2O [inside] + 2.5 H+ [outside] + Ubiquinone-8 [inside]

Name of this SEED subsystem: Terminal cytochrome oxidases
Class: Respiration > Electron accepting reactions